Text mining of the figure suggests these Homo sapiens genes: MAG, B2M, PTEN

Caption: Mechanisms of resistance to PD-1 blockade in CRC. Multiple tumor-intrinsic and extrinsic resistance mechanisms to immunotherapy have been explored. Herein, mechanisms of resistance to PD-1 blockade in CRC are listed as follow: tumor-based resistance, T cell-based resistance, and tumor microenvironment-induced resistance. Tumor-based resistance is characterized with absence of antigenic proteins and antigen presentation, the B2M and HLA genes deletion, mutations and modulations in oncogenic signaling pathway, low TMB and PTEN mutations. T cell based resistance includes absence of functional T cells and increased expression of inhibitory immune checkpoints. Resistance to PD-1 blockade was partly ascribed to the absence of CD8+T cells in MSS CRC. Moreover, CD8+CD28- immunosenescent T cells with impaired proliferation capacity account for the majority of intratumoral CD8 + T cells. Exhausted CD4+ and CD8 + T cells expressing PD-1 was observed in MSS CRC tumor, and CD8+ T cells also overexpressed other inhibitory immune checkpoints, such as CTLA-4, LAG-3, TIGIT, TIM-3 and VISTA. Tumor microenvironment-induced resistance is characterized with immunosuppressive cells and factors. Immunosuppressive Tregs, TAMs and MDSCs in colon from CRC is significantly higher than healthy control. Besides, Immunosuppressive molecular, such as TIM-3, LAG-3, CTLA-4, TGF-β, IL-10 and IL-17A was overexpressed in TME
Paper: Cellular mechanisms of combining innate immunity activation with PD-1/PD-L1 blockade in treatment of colorectal cancer. Qi Xie, et al. Mol Cancer. 2024;23(NA). PMC11555832, F3
Pathway figure: Resistance to PD-1 blockade in CRC
